A compound

[Properties]
  Formula: C10H18O
  Exact mass: 154.1358
  Mol weight: 154.25

[Classification]
  Phytochemical compounds > Terpenoids > Monoterpenoids (C10) > Cyclic monoterpenes

Name of this compound: (+)-trans-Piperitenol
KEGG compound C03039

[Cross-references]
  PubChem: 5943
  KNApSAcK: C00010926
  NIKKAJI: J259.677F
